Dexlansoprazole
Mus musculus, Comparative Toxicogenomics Database, MeSH D064748

Dexlansoprazole affects the localization of protein:
- Ahr (PMID 39832710)

Dexlansoprazole results in increased expression of mRNA:
- Cyp1a1 (PMID 39832710)

Dexlansoprazole results in increased expression of protein:
- Cyp1a1 (PMID 39832710)

Interactions in context:
- AHR protein affects the reaction [Dexlansoprazole results in increased expression of CYP1A1 protein] (PMID 39832710)
- ARNT protein affects the reaction [Dexlansoprazole results in increased expression of CYP1A1 protein] (PMID 39832710)
- 2-methyl-2H-pyrazole-3-carboxylic acid (2-methyl-4-o-tolylazophenyl)amide inhibits the reaction [Dexlansoprazole results in increased expression of CYP1A1 mRNA] (PMID 39832710)
- 2-methyl-2H-pyrazole-3-carboxylic acid (2-methyl-4-o-tolylazophenyl)amide inhibits the reaction [Dexlansoprazole results in increased expression of CYP1A1 protein] (PMID 39832710)
- N-(2-(3H-indol-3-yl)ethyl)-9-isopropyl-2-(5-methyl-3-pyridyl)purin-6-amine inhibits the reaction [Dexlansoprazole results in increased expression of CYP1A1 mRNA] (PMID 39832710)
- N-(2-(3H-indol-3-yl)ethyl)-9-isopropyl-2-(5-methyl-3-pyridyl)purin-6-amine inhibits the reaction [Dexlansoprazole results in increased expression of CYP1A1 protein] (PMID 39832710)
- StemRegenin 1 inhibits the reaction [Dexlansoprazole results in increased expression of CYP1A1 mRNA] (PMID 39832710)
- StemRegenin 1 inhibits the reaction [Dexlansoprazole results in increased expression of CYP1A1 protein] (PMID 39832710)

Effects on cell and tissue processes:
- Dexlansoprazole affects protein import into nucleus, in Hepatocytes, Cell Line, Tumor (PMID 39832710)
- [Dexlansoprazole affects protein import into nucleus] which results in increased import of AHR protein, in Hepatocytes, Cell Line, Tumor (PMID 39832710)
